isothiocyanic acid
Rattus norvegicus, Comparative Toxicogenomics Database, MeSH C037152

Effects on cell and tissue processes:
- isothiocyanic acid results in increased glutathione transferase activity, in Liver (PMID 9794803)
- [isothiocyanic acid results in increased glutathione transferase activity] which results in increased metabolism of Ethylene Dibromide, in Liver (PMID 9794803)
- [isothiocyanic acid results in increased glutathione transferase activity] which results in increased metabolism of Methylene Chloride, in Liver (PMID 9794803)
